Activated WNT signaling pathways
Role of Platelet-Activating Factor in Necrotizing Enterocolitis in Pediatric Patients. Alexander Muacevic, et al. Cureus. 2025 Aug 21;17(8). PMC12449927, F3

Created by the authors

Automatic matches of the figure's words to Homo sapiens gene names (unchecked): LRP6, LRP5, CTNNB1
